Reaction: sn-glycerol 1-phosphate + H2O = glycerol + phosphate
Mass and charge balanced.
Compounds:
- sn-glycerol 1-phosphate (MNXM727062; chebi:57685), C3H7O6P, charge -2, SMILES O=P([O-])([O-])OC[C@@H](O)CO
- H2O (WATER; mnx:WATER), H2O, charge 0, SMILES [H]O[H]
- glycerol (MNXM89612; chebi:17754), C3H8O3, charge 0, SMILES OCC(O)CO
- phosphate (MNXM9; chebi:43474), HO4P, charge -2, SMILES [H]OP(=O)([O-])[O-]

The same reaction in each source database:
- KEGG: sn-Glycerol 1-phosphate + H2O <=> Glycerol + Orthophosphate
- MetaCyc: sn-glycerol 1-phosphate + H2O => glycerol + phosphate
- Rhea: sn-glycerol 1-phosphate + H2O = glycerol + phosphate
- SABIO-RK: H2O + sn-Glycerol 1-phosphate = Phosphate + Glycerol
- ModelSEED: H2O + DL-Glyceryl 1-phosphate = Phosphate + Glycerol

Names: sn-glycerol-1-phosphate phosphohydrolase; R07298; glycerol-1-phosphate phosphohydrolase; glycerol-1-phosphatase; inositol-phosphate phosphatase
EC numbers: 3.1.3.21 (glycerol-1-phosphatase); 3.1.3.25 (inositol-phosphate phosphatase)
Source identifiers: KEGG R07298, MetaCyc RXN-14964, Rhea 46084, SABIO-RK 8749, ModelSEED rxn14260
MetaNetX MNXR149861
